type 4 fimbrial biogenesis protein PilB pilin biogenesis protein PilB (pilB, PA4526)

Organism: Pseudomonas aeruginosa PAO1
Location: Cytoplasmic
General function: transport, pilus assembly, type IV pilus-dependent motility, type IV pilus biogenesis
Specific function: ATP binding, protein transporter activity, ATPase activity